ASXL2: innate immunity interactions
Curated in InnateDB. Organism: Homo sapiens.

- APP interacts with ASXL2 (physical association). protein array, PMID 21832049